Paspalicine (cpd31187) in ModelSEED biochemistry

formula C27H31NO3, charge 0, mass 417.2304; SMILES CC1(C)O[C@@]23CC[C@@]4(C)[C@@H](CC[C@H]5Cc6c([nH]c7ccccc67)[C@@]54C)C2=CC(=O)[C@@H]1O3; InChIKey HSFKQYJRJBEWKH-XTHGXZEWSA-N

KEGG C20553; MetaCyc CPD-16961

Formed in:
- NADPH + O2 + H+ + 13-Desoxypaxilline => 2 H2O + NADP + Paspalicine (rxn40182)
- O2 + Reduced flavin + 13-Desoxypaxilline <=> 2 H2O + H+ + Flavin + Paspalicine (rxn48289)
Consumed in:
- NADPH + O2 + H+ + Paspalicine => H2O + NADP + Paspalinine (rxn40183)
- O2 + Reduced flavin + Paspalicine <=> H2O + H+ + Flavin + Paspalinine (rxn42285)